Organism: Homo sapiens
Source: CancerGeneCensus, chr band

Members (3):
- MDM2, PTPRB, RAP1B

Category: 12q15